EC 1.17.5.2: caffeine dehydrogenase

Class: Oxidoreductases (EC 1.-.-.-) > Acting on CH or CH2 groups (EC 1.17.-.-) > With a quinone or similar compound as acceptor (EC 1.17.5.-)
Reaction catalysed:
- caffeine + a ubiquinone + H2O = 1,3,7-trimethylurate + a ubiquinol
Rhea reactions: ubiquinone-0 + caffeine + H2O = ubiquinol-0 + 1,3,7-trimethylurate (RHEA:27902); caffeine + a ubiquinone + H2O = 1,3,7-trimethylurate + a ubiquinol (RHEA:47148); theobromine + a ubiquinone + H2O = 3,7-dimethylurate + a ubiquinol (RHEA:77299)
Comments:
- This enzyme, characterized from the soil bacterium Pseudomonas sp. CBB1, catalyzes the incorporation of an oxygen atom originating from a water molecule into position C-8 of caffeine. It can also use theobromine as substrate.
- The enzyme utilizes short-tail ubiquinones as the preferred electron acceptor.
Cofactors recorded on its proteins: Mo-molybdopterin cytosine dinucleotide (1), FAD (1), [2Fe-2S] cluster (1)

Swiss-Prot proteins (3 in 1 organisms):
- Pseudomonas sp. (strain CBB1): cdhA (D7REY3), cdhB (D7REY4), cdhC (D7REY5)
